Organism: Homo sapiens
Source: PhosphoSitePlus regulatory sites

Modified sites with a known effect (6):
- Y383 phosphorylation: SECQRYVySILCCKE | function: protein degradation; receptor internalization, altered | PMID 15023990
- S391 phosphorylation: SILCCKEsSDPSSYN | function: receptor desensitization, altered | note: receptor shutoff (not internalization) | PMID 10413505
- S392 phosphorylation: ILCCKESsDPSSYNS | function: receptor desensitization, altered | note: receptor shutoff (not internalization) | PMID 10413505
- S399 phosphorylation: SDPSSYNsSGQLMAS | function: receptor desensitization, altered | note: receptor shutoff (not internalization) | PMID 10413505
- S400 phosphorylation: DPSSYNSsGQLMASK | function: receptor desensitization, altered | note: receptor shutoff (not internalization) | PMID 10413505
- S406 phosphorylation: SSGQLMAsKMDTCSS | function: receptor desensitization, altered | note: receptor shutoff (not internalization) | PMID 10413505

Protein: F2R (coagulation factor II thrombin receptor)
Protein type: Cell development/differentiation; GPCR, family 1; Membrane protein, integral; Membrane protein, multi-pass; Receptor, GPCR
UniProt: P25116
